Regulon: HrcA regulon
Species: Rhizobium etli CFN 42
Database: RegPrecise 3
Biological process: Heat shock response
Effector: Heat shock
Regulator family: HrcA
Regulator locus tag: RHE_CH00364
Regulog: HrcA - Rhizobiales
Regulator type: Transcription factor
Regulation mode: repressor
Size: 8 genes in 4 operons
Method: comparative genomics reconstruction; positions are relative to the first gene's start codon

Regulated operons:
Operon groS-groL
  Site: TTAGCAGTCGTCGATAGAGAGTGCTAA at -169 (score 6.8)
  groS (RHE_PF00329): Heat shock protein 60 family co-chaperone GroES
  groL (RHE_PF00330): Heat shock protein 60 family chaperone GroEL
Operon groS-groL
  Site: CTAGCACTCACCGCAAGGGAGTGCTAA at -85 (score 6.9)
  groS (RHE_CH00829): Heat shock protein 60 family co-chaperone GroES
  groL (RHE_CH00828): Heat shock protein 60 family chaperone GroEL
Operon groS-groL
  Site: TTGGCACTCCTATCAATCGAGTGCCAC at -81 (score 6.1)
  groS (RHE_CH01270): Heat shock protein 60 family co-chaperone GroES
  groL (RHE_CH01271): Heat shock protein 60 family chaperone GroEL
Operon groS-groL
  Site: TTAGCAGCCACTTCGAGTGAGTGCTAA at -177 (score 6)
  groS (RHE_CH01238): Heat shock protein 60 family co-chaperone GroES
  groL (RHE_CH01239): Heat shock protein 60 family chaperone GroEL
